Dgki (MGI:MGI:2443430)
Organism: Mus musculus
Type: Gene Ontology causal activity model

Annotated activities:
- Dgki has ATP-dependent diacylglycerol kinase activity [PMID 15894621]
- Dgki has GTPase inhibitor activity [PMID 15894621]
- Dgki acts causally upstream of or within habituation [PMID 21119615]
- Dgki acts causally upstream of or within excitatory postsynaptic potential [PMID 21119615]
- Dgki acts causally upstream of or within regulation of long-term synaptic depression [PMID 21119615]
- Dgki acts causally upstream of or within regulation of GTPase activity [PMID 15894621]
- Dgki acts causally upstream of or within regulation of synaptic transmission, glutamatergic [PMID 21119615]
- Dgki acts causally upstream of or within positive regulation of Ras protein signal transduction [PMID 15894621]
- Dgki acts causally upstream of or within neurotransmitter secretion [PMID 21119615]
- Dgki has small GTPase binding [PMID 15894621]
Other statements:
- Dgki (located in axon terminus) [PMID 21119615]
- Dgki (located in cytoplasm) [PMID 15894621]
- Dgki (located in cytosol) [PMID 21119615]
- Dgki (located in dendritic spine) [PMID 21119615]
- Dgki (located in excitatory synapse) [PMID 21119615]
- Dgki (located in neuronal cell body) [PMID 21119615]
- Dgki (located in perinuclear region of cytoplasm) [PMID 15894621]
- Dgki (located in postsynaptic density) [PMID 21119615]
- Dgki (located in presynaptic active zone) [PMID 21119615]
- Dgki (located in synapse) [PMID 21119615]
- Dgki (located in synaptic membrane) [PMID 21119615]
- Dgki (located in synaptic vesicle) [PMID 21119615]
- Dgki (part of guanyl-nucleotide exchange factor complex) [PMID 15894621]
- Dgki (part of protein-containing complex) [PMID 21119615]